# HCMV envelope glycoprotein US27
KEGG ortholog K22783
Symbol: US27

Pathways:
Human cytomegalovirus infection (map05163)

Networks:
Human cytomegalovirus (HCMV) (nt06167)
HCMV US27 to CXCR4-GNB/G-PLCB-PKC signaling pathway (N00414)

Functional classification:
KEGG Orthology (KO) > Brite Hierarchies > Viral protein families > Viral proteins
Viral proteins > dsDNA viruses > Human cytomegalovirus (Human herpesvirus 5)

References:
Lares AP et al. The human cytomegalovirus US27 gene product enhances cell proliferation and alters cellular gene expression. Virus Res 176:312-20 (2013) doi:10.1016/j.virusres.2013.07.002
